T-box(Gly) regulon
Lactobacillus rhamnosus GG, RegPrecise 3

Biological process: Amino acid metabolism
Effector: Gly-tRNA
Regulator family: RF00230
Regulog: T-box(Gly) - Lactobacillaceae
Regulator type: RNA regulatory element
Size: 2 genes in 1 operons
Method: comparative genomics reconstruction; positions are relative to the first gene's start codon

Regulated operons:
Operon glyQ-glyS
  Element: TGAATCGGTGATGAG... at -255 (score 53.7)
  glyQ (LGG_01514): Glycyl-tRNA synthetase alpha chain (EC 6.1.1.14)
  glyS (LGG_01513): Glycyl-tRNA synthetase beta chain (EC 6.1.1.14)
